Drug: Nitromifene citrate (USAN)
KEGG drug D05192

[Properties]
  Formula: C27H28N2O4. C6H8O7
  Exact mass: 636.2319
  Mol weight: 636.64

[Efficacy]
  Etrogen receptor modulator

[Targets]
  NR3A (ESR)

[Pathways of the targets]
  Estrogen signaling pathway (hsa04915)

[Class]
  Antineoplastic
  DG01585  Estrogen receptor antagonist
  DG01620  Tamoxifene-type antineoplastic
  Hormonal agent
  DG01584  Estrogen receptor agonist
  DG01619  Estrogen receptor antagonist/modulator

[Classification]
  Drug groups > Antineoplastic > DG01585  Estrogen receptor antagonist > DG01620  Tamoxifene-type antineoplastic
  Drug groups > Hormonal agent > DG01584  Estrogen receptor agonist
  Drug groups > Hormonal agent > DG01619  Estrogen receptor antagonist/modulator
  Target-based classification of drugs > Nuclear receptors > Estrogen like receptors > Estrogen receptor > NR3A (ESR)

[Cross-references]
  CAS: 5863-35-4
  PubChem: 47206911
  LigandBox: D05192
  NIKKAJI: J2.206.589K
